SynGO synapse annotation of Dbn1
Organism: Mus musculus
Type: Gene Ontology causal activity model
Rationale: This paper shows the ultrastructural localization of drebrin A primarily in dendritic spines, as visualized by horseradish peroxidase/diaminobenzidine (HRP/DAB) staining (Figure 1). The localization was highest in the spine cytoplasm (~56%), with smaller fractions in or at the PSD (~25%), and at the plasma membrane (~15%) (Figure 3).. Experimental description: from M&M: "C57BL mice were purchased from Charles River (Tsukuba, Japan) and bred and housed"
Gene products: Dbn1

Annotated activities:
1. activity of Dbn1 [PMID 17559090]
   occurs in: postsynaptic membrane (part of glutamatergic synapse (part of cerebral cortex)) [PMID 17559090]